RPL13A: innate immunity interactions
Curated in InnateDB. Organism: Homo sapiens.

- Complex of 4 interactors (physical association). mass spectrometry studies of complexes, monocyte, histiocytic lymphoma cell, PMID 15479637
- EED interacts with RPL13A (physical association). anti bait coimmunoprecipitation, epithelial cell, prostate gland, PMID 24457600; affinity chromatography technology, PMID 24457600
- RNF2 interacts with RPL13A (physical association). anti bait coimmunoprecipitation, epithelial cell, prostate gland, PMID 24457600; affinity chromatography technology, PMID 24457600
- ZC3H3 interacts with RPL13A (physical association). anti bait coimmunoprecipitation, epithelial cell, embryonic kidney cell line, PMID 26186194